diphenyleneiodonium
Rattus norvegicus, Comparative Toxicogenomics Database, MeSH C007517

Diphenyleneiodonium results in decreased activity of protein:
- Cyp1a2, Cyp2e1, CYP3A4 (PMID 26880746)

Diphenyleneiodonium results in increased expression of protein:
- Hif1a (PMID 12595275)

Interactions in context:
- diphenyleneiodonium inhibits the reaction [Particulate Matter results in increased expression of and results in increased activity of ABCB1 protein] (PMID 18474546)
- diphenyleneiodonium inhibits the reaction [Vehicle Emissions results in increased expression of and results in increased activity of ABCB1 protein] (PMID 18474546)
- diphenyleneiodonium inhibits the reaction [Palmitates results in decreased expression of ADIPOQ mRNA] (PMID 17471172)
- diphenyleneiodonium inhibits the reaction [Palmitates results in decreased expression of ADIPOQ protein] (PMID 17471172)
- diphenyleneiodonium inhibits the reaction [AGT protein affects the localization of RHOA protein] (PMID 16569756)
- diphenyleneiodonium inhibits the reaction [AGT protein results in increased phosphorylation of PPP1R12A protein] (PMID 16569756)
- diphenyleneiodonium inhibits the reaction [Brimonidine Tartrate promotes the reaction [AGT protein results in increased abundance of Superoxides]] (PMID 18250367)
- diphenyleneiodonium inhibits the reaction [Brimonidine Tartrate promotes the reaction [AGT protein results in increased expression of RHOA protein]] (PMID 18250367)
- [diphenyleneiodonium co-treated with mitoquinol co-treated with mitoquinone] inhibits the reaction [Doxorubicin results in increased activity of CASP3 protein] (PMID 15799720)
- diphenyleneiodonium inhibits the reaction [Paraquat results in increased cleavage of CASP3 protein] (PMID 25947082)
- diphenyleneiodonium inhibits the reaction [TGFB1 protein results in increased activity of CASP3 protein] (PMID 14732287)
- [diphenyleneiodonium co-treated with mitoquinol co-treated with mitoquinone] inhibits the reaction [Doxorubicin results in increased activity of CASP8 protein] (PMID 15799720)
- diphenyleneiodonium inhibits the reaction [Sodium Chloride results in increased expression of CLDN4 mRNA] (PMID 23816505)
- diphenyleneiodonium inhibits the reaction [Sodium Chloride results in increased expression of CLDN4 protein] (PMID 23816505)
- diphenyleneiodonium inhibits the reaction [1-Methyl-4-phenylpyridinium results in increased expression of CYBB mRNA] (PMID 23272707)
- diphenyleneiodonium inhibits the reaction [1-Methyl-4-phenylpyridinium results in increased expression of CYBB protein] (PMID 23272707)
- diphenyleneiodonium inhibits the reaction [beta-Naphthoflavone results in increased activity of CYP1A1 protein] (PMID 26880746)
- diphenyleneiodonium inhibits the reaction [beta-Naphthoflavone results in increased activity of CYP1A2 protein] (PMID 26880746)
- diphenyleneiodonium inhibits the reaction [Isoniazid results in increased activity of CYP2E1 protein] (PMID 26880746)
- diphenyleneiodonium inhibits the reaction [beta-Naphthoflavone results in increased activity of CYP3A2 protein] (PMID 26880746)
- diphenyleneiodonium inhibits the reaction [beta-Naphthoflavone results in increased activity of CYP3A23-3A1 protein] (PMID 26880746)
- diphenyleneiodonium inhibits the reaction [Dexamethasone results in increased activity of CYP3A23-3A1 protein] (PMID 26880746)
- diphenyleneiodonium inhibits the reaction [Isoniazid results in increased activity of CYP3A23-3A1 protein] (PMID 26880746)
- diphenyleneiodonium inhibits the reaction [Pregnenolone Carbonitrile results in increased activity of CYP3A23-3A1 protein] (PMID 26880746)
- diphenyleneiodonium inhibits the reaction [Paraquat affects the localization of DIABLO protein] (PMID 25947082)
- diphenyleneiodonium inhibits the reaction [Oxygen deficiency results in increased activity of DIO2 protein] (PMID 17615150)
- diphenyleneiodonium inhibits the reaction [EDN1 protein results in increased oxidation of PTPN11 protein] (PMID 16391241)
- diphenyleneiodonium inhibits the reaction [EDN1 protein results in increased phosphorylation of and results in increased activity of EGFR protein] (PMID 16391241)
- [diphenyleneiodonium co-treated with mitoquinol co-treated with mitoquinone] inhibits the reaction [Doxorubicin results in increased expression of FASL protein] (PMID 15799720)
- diphenyleneiodonium inhibits the reaction [Glucose results in increased expression of FN1 mRNA] (PMID 31838053)
- diphenyleneiodonium inhibits the reaction [Pyruvaldehyde results in increased expression of FN1 mRNA] (PMID 17635749)
- diphenyleneiodonium affects the reaction [Glucose results in decreased expression of GNAI2 protein] (PMID 18441196)
- diphenyleneiodonium inhibits the reaction [Streptozocin results in decreased expression of GNAI2 protein] (PMID 18441196)
- diphenyleneiodonium affects the reaction [Glucose results in decreased expression of GNAI3 protein] (PMID 18441196)
- diphenyleneiodonium inhibits the reaction [Streptozocin results in decreased expression of GNAI3 protein] (PMID 18441196)
- diphenyleneiodonium inhibits the reaction [Paraquat affects the localization of HTR2A protein] (PMID 25947082)
- diphenyleneiodonium results in decreased susceptibility to [IFNG protein co-treated with Lipopolysaccharides] (PMID 16307444)
- diphenyleneiodonium inhibits the reaction [Doxorubicin results in increased phosphorylation of MAPK1 protein] (PMID 17384286)
- diphenyleneiodonium inhibits the reaction [Glucose results in increased phosphorylation of MAPK1 protein] (PMID 31838053)
- diphenyleneiodonium inhibits the reaction [[Norepinephrine co-treated with Propranolol] results in increased phosphorylation of MAPK1 protein] (PMID 11880281)
- diphenyleneiodonium inhibits the reaction [TNF protein results in increased phosphorylation of MAPK1 protein] (PMID 23774252)
- diphenyleneiodonium inhibits the reaction [Doxorubicin results in increased phosphorylation of MAPK3 protein] (PMID 17384286)
- diphenyleneiodonium inhibits the reaction [Glucose results in increased phosphorylation of MAPK3 protein] (PMID 31838053)
- diphenyleneiodonium inhibits the reaction [[Norepinephrine co-treated with Propranolol] results in increased phosphorylation of MAPK3 protein] (PMID 11880281)
- diphenyleneiodonium inhibits the reaction [TNF protein results in increased phosphorylation of MAPK3 protein] (PMID 23774252)
- diphenyleneiodonium inhibits the reaction [Doxorubicin results in increased expression of MMP2 mRNA] (PMID 16213474)
- diphenyleneiodonium inhibits the reaction [RELA protein binds to MMP9 promoter] (PMID 23774252)
- diphenyleneiodonium inhibits the reaction [TNF protein results in increased expression of and results in increased secretion of MMP9 protein] (PMID 23774252)
- diphenyleneiodonium inhibits the reaction [TNF protein results in increased expression of MMP9 mRNA] (PMID 23774252)
- diphenyleneiodonium promotes the reaction [Doxorubicin results in increased expression of MMP9 mRNA] (PMID 16213474)
- [diphenyleneiodonium co-treated with mitoquinol co-treated with mitoquinone] inhibits the reaction [Doxorubicin affects the localization of NFATC3 protein] (PMID 15799720)
- diphenyleneiodonium inhibits the reaction [lysophosphatidic acid results in increased activity of PAK1 protein] (PMID 11855845)
- diphenyleneiodonium inhibits the reaction [Paraquat results in increased cleavage of PARP1 protein] (PMID 25947082)
- diphenyleneiodonium inhibits the reaction [POR protein affects the metabolism of Nitrofurantoin] (PMID 18206659)
- diphenyleneiodonium inhibits the reaction [Glucose results in increased expression of PRKCD protein] (PMID 12821678)
- diphenyleneiodonium inhibits the reaction [Glucose results in decreased expression of PRKG1 protein] (PMID 17320767)
- diphenyleneiodonium inhibits the reaction [TNF protein results in decreased phosphorylation of PTK2B protein] (PMID 23774252)
- diphenyleneiodonium inhibits the reaction [TNF protein affects the localization of RELA protein] (PMID 23774252)
- diphenyleneiodonium inhibits the reaction [Glucose results in increased phosphorylation of SMAD2 protein] (PMID 31838053)
- diphenyleneiodonium inhibits the reaction [Glucose results in increased expression of SMAD4 protein] (PMID 31838053)
- diphenyleneiodonium inhibits the reaction [Glucose results in increased expression of TGFB1 protein] (PMID 31838053)
- diphenyleneiodonium inhibits the reaction [Pyruvaldehyde results in increased expression of TGFB1 mRNA] (PMID 17635749)
- diphenyleneiodonium inhibits the reaction [Pyruvaldehyde results in increased expression of TGFB1 protein] (PMID 17635749)
- diphenyleneiodonium inhibits the reaction [TGFB1 protein results in decreased abundance of Glutathione] (PMID 14732287)
- diphenyleneiodonium inhibits the reaction [TGFB1 protein results in increased abundance of Reactive Oxygen Species] (PMID 14732287)
- diphenyleneiodonium inhibits the reaction [Palmitates results in increased expression of TNF mRNA] (PMID 17471172)
- diphenyleneiodonium inhibits the reaction [Palmitates results in increased expression of TNF protein] (PMID 17471172)
- diphenyleneiodonium inhibits the reaction [Particulate Matter results in increased expression of TNF protein] (PMID 18474546)
- diphenyleneiodonium inhibits the reaction [Vehicle Emissions results in increased expression of TNF protein] (PMID 18474546)

Effects on cell and tissue processes:
- diphenyleneiodonium inhibits the reaction [Glucose inhibits the reaction [Guanosine 5'-O-(3-Thiotriphosphate) inhibits the reaction [Colforsin results in increased activation of adenylate cyclase activity]]], in Embryo, Mammalian, Aorta, Thoracic, Muscle, Smooth, Vascular, Cell Line (PMID 18441196)
- diphenyleneiodonium inhibits the reaction [Glucose promotes the reaction [Colforsin results in increased activation of adenylate cyclase activity]], in Embryo, Mammalian, Aorta, Thoracic, Muscle, Smooth, Vascular, Cell Line (PMID 18441196)
- diphenyleneiodonium inhibits the reaction [Glucose promotes the reaction [Guanosine 5'-O-(3-Thiotriphosphate) results in increased activation of adenylate cyclase activity]], in Embryo, Mammalian, Aorta, Thoracic, Muscle, Smooth, Vascular, Cell Line (PMID 18441196)
- diphenyleneiodonium inhibits the reaction [Glucose promotes the reaction [Sodium Fluoride results in increased activation of adenylate cyclase activity]], in Embryo, Mammalian, Aorta, Thoracic, Muscle, Smooth, Vascular, Cell Line (PMID 18441196)
- diphenyleneiodonium inhibits the reaction [Glucose promotes the reaction [GCG protein results in increased adenylate cyclase-activating G protein-coupled receptor signaling pathway]], in Embryo, Mammalian, Aorta, Thoracic, Muscle, Smooth, Vascular, Cell Line (PMID 18441196)
- diphenyleneiodonium inhibits the reaction [Glucose promotes the reaction [Isoproterenol results in increased adenylate cyclase-activating G protein-coupled receptor signaling pathway]], in Embryo, Mammalian, Aorta, Thoracic, Muscle, Smooth, Vascular, Cell Line (PMID 18441196)
- diphenyleneiodonium inhibits the reaction [Glucose inhibits the reaction [AGT protein modified form results in increased adenylate cyclase-inhibiting G protein-coupled receptor signaling pathway]], in Embryo, Mammalian, Aorta, Thoracic, Muscle, Smooth, Vascular, Cell Line (PMID 18441196)
- diphenyleneiodonium inhibits the reaction [Glucose inhibits the reaction [atrial natriuretic factor (4-23)NH2, de-Gln(18)-de-Ser(19)-de-Gly(20,22)-de-Leu(21)- results in increased adenylate cyclase-inhibiting G protein-coupled receptor signaling pathway]], in Embryo, Mammalian, Aorta, Thoracic, Muscle, Smooth, Vascular, Cell Line (PMID 18441196)
- diphenyleneiodonium inhibits the reaction [Glucose inhibits the reaction [Oxotremorine results in increased adenylate cyclase-inhibiting G protein-coupled receptor signaling pathway]], in Embryo, Mammalian, Aorta, Thoracic, Muscle, Smooth, Vascular, Cell Line (PMID 18441196)
- diphenyleneiodonium inhibits the reaction [ferric oxide analog promotes the reaction [Acrolein results in decreased cell population proliferation]], in Myocytes, Cardiac, Cell Line (PMID 24847785)
- diphenyleneiodonium results in decreased cell population proliferation, in PC12 Cells (PMID 23272707)
- diphenyleneiodonium inhibits the reaction [Glucose results in increased cellular metabolic process], in Mesangial Cells, Cells, Cultured (PMID 31838053)
- diphenyleneiodonium inhibits the reaction [AGT protein modified form results in increased inorganic cation import across plasma membrane], in Kidney, Podocytes, Cells, Cultured (PMID 24037962)
- diphenyleneiodonium results in increased negative regulation of NAD(P)H oxidase activity, in Spermatozoa (PMID 21089161)
- [diphenyleneiodonium results in increased negative regulation of NAD(P)H oxidase activity] which results in decreased abundance of Reactive Oxygen Species, in Spermatozoa (PMID 21089161)
- diphenyleneiodonium inhibits the reaction [Paraquat results in increased positive regulation of apoptotic process], in PC12 Cells (PMID 25947082)
- [diphenyleneiodonium co-treated with Thallium] results in increased positive regulation of cell death, in PC12 Cells (PMID 28866748)
- diphenyleneiodonium inhibits the reaction [Tobacco Smoke Pollution results in increased positive regulation of cell death], in Aorta, Thoracic, Muscle, Smooth, Vascular, Myocytes, Smooth Muscle, Cells, Cultured (PMID 27816504)
- diphenyleneiodonium results in decreased positive regulation of cell population proliferation, in Coronary Vessels, Endothelial Cells, Cells, Cultured (PMID 14871555)
- diphenyleneiodonium inhibits the reaction [Norepinephrine results in increased positive regulation of DNA biosynthetic process], in Aorta, Tunica Media (PMID 14656924)
- diphenyleneiodonium inhibits the reaction [Norepinephrine results in increased positive regulation of DNA biosynthetic process], in Aorta, Adventitia (PMID 14656924)
- diphenyleneiodonium inhibits the reaction [Phenylephrine results in increased positive regulation of DNA biosynthetic process], in Aorta, Thoracic, Muscle, Smooth, Vascular, Cells, Cultured (PMID 14656924)
- diphenyleneiodonium inhibits the reaction [Paraquat results in increased positive regulation of hydrogen peroxide biosynthetic process], in Cells, Mitochondria (PMID 25947082)
- diphenyleneiodonium inhibits the reaction [Paraquat results in increased positive regulation of mitochondrial membrane permeability], in Cells (PMID 25947082)
- diphenyleneiodonium inhibits the reaction [[Rotenone co-treated with Soot] results in increased positive regulation of neuron death], in Dopaminergic Neurons, Cells, Cultured (PMID 28283350)
- diphenyleneiodonium inhibits the reaction [Norepinephrine results in increased positive regulation of reactive oxygen species biosynthetic process], in Aorta, Tunica Media (PMID 14656924)
- diphenyleneiodonium inhibits the reaction [Norepinephrine results in increased positive regulation of reactive oxygen species biosynthetic process], in Aorta, Adventitia (PMID 14656924)
- diphenyleneiodonium inhibits the reaction [Paraquat results in increased positive regulation of reactive oxygen species biosynthetic process], in Cells (PMID 25947082)
- diphenyleneiodonium inhibits the reaction [Particulate Matter results in increased positive regulation of reactive oxygen species biosynthetic process], in Macrophages, Alveolar, Cells, Cultured (PMID 25560372)
- diphenyleneiodonium inhibits the reaction [Sodium Fluoride results in increased positive regulation of reactive oxygen species biosynthetic process], in Spermatozoa (PMID 21089161)
- diphenyleneiodonium inhibits the reaction [Thallium results in increased positive regulation of reactive oxygen species biosynthetic process], in PC12 Cells (PMID 28866748)
- diphenyleneiodonium inhibits the reaction [Paraquat results in increased positive regulation of release of cytochrome c from mitochondria], in Cells (PMID 25947082)
- diphenyleneiodonium results in decreased positive regulation of succinate dehydrogenase activity, in PC12 Cells (PMID 28866748)
- diphenyleneiodonium inhibits the reaction [Glucose results in increased positive regulation of superoxide anion generation], in Embryo, Mammalian, Aorta, Thoracic, Muscle, Smooth, Vascular, Cell Line (PMID 18441196)
- diphenyleneiodonium inhibits the reaction [Paraquat results in increased positive regulation of superoxide anion generation], in Cells, Mitochondria (PMID 25947082)
- diphenyleneiodonium inhibits the reaction [Tobacco Smoke Pollution results in increased positive regulation of superoxide anion generation], in Aorta, Thoracic, Muscle, Smooth, Vascular, Myocytes, Smooth Muscle, Cells, Cultured (PMID 27816504)
- diphenyleneiodonium results in decreased positive regulation of superoxide anion generation, in Embryo, Mammalian, Aorta, Thoracic, Muscle, Smooth, Vascular, Cell Line (PMID 18441196)
- diphenyleneiodonium inhibits the reaction [Norepinephrine results in increased positive regulation of translation], in Aorta, Tunica Media (PMID 14656924)
- diphenyleneiodonium inhibits the reaction [Norepinephrine results in increased positive regulation of translation], in Aorta, Adventitia (PMID 14656924)
- diphenyleneiodonium inhibits the reaction [Phenylephrine results in increased positive regulation of translation], in Aorta, Thoracic, Muscle, Smooth, Vascular, Cells, Cultured (PMID 14656924)
- diphenyleneiodonium results in decreased positive regulation of translation, in Aorta, Tunica Media (PMID 14656924)
- diphenyleneiodonium inhibits the reaction [Glucose results in increased reactive oxygen species biosynthetic process], in Mesangial Cells, Cells, Cultured, Intracellular Space (PMID 31838053)
- diphenyleneiodonium inhibits the reaction [[Hexachlorocyclohexane co-treated with Dieldrin] results in increased reactive oxygen species biosynthetic process], in Dopaminergic Neurons, Cell Line (PMID 30240590)
- diphenyleneiodonium inhibits the reaction [Particulate Matter results in increased reactive oxygen species biosynthetic process], in Brain, Capillaries (PMID 18474546)
- diphenyleneiodonium inhibits the reaction [Vehicle Emissions results in increased reactive oxygen species biosynthetic process], in Brain, Capillaries (PMID 18474546)
- diphenyleneiodonium inhibits the reaction [1-Methyl-4-phenylpyridinium results in increased reactive oxygen species metabolic process], in PC12 Cells (PMID 23272707)
- diphenyleneiodonium inhibits the reaction [Nitroglycerin inhibits the reaction [15-Hydroxy-11 alpha,9 alpha-(epoxymethano)prosta-5,13-dienoic Acid results in decreased vasodilation]], in Aorta (PMID 25576686)
- diphenyleneiodonium inhibits the reaction [Nitroglycerin results in increased vasodilation], in Heart (PMID 25576686)
